Reactions and enzymes of one metabolic pathway
-  (EC 4.2.1); nitrile hydratase (EC 4.2.1.84): toyocamycin + H2O = toyocamycin acid amide
   note: natural substrates
   ids: MetaCyc RXN-12159; BRENDA BS429411
Gene names in square brackets are Swiss-Prot proteins with that EC number.

Pathway: sangivamycin biosynthesis (MetaCyc pathway; reactions matched in BKMS-react)